Organism: Acidithiobacillus ferrooxidans (strain ATCC 53993 / BNL-5-31) (Leptospirillum ferrooxidans (ATCC 53993))

Member: 8-amino-7-oxononanoate synthase, gene bioF (Lferr_0419), UniProt B5ELF7, EC 2.3.1.47
  6-carboxyhexanoyl-[ACP] + L-alanine + H(+) = (8S)-8-amino-7-oxononanoate + holo-[ACP] + CO2 [RHEA:42288]
  Cofactors: pyridoxal 5'-phosphate
  Function: Catalyzes the decarboxylative condensation of pimeloyl-[acyl-carrier protein] and L-alanine to produce 8-amino-7-oxononanoate (AON), [acyl-carrier protein], and carbon dioxide.
  Evidence for the pathway: by sequence model

Sub-pathway: biotin from 7,8-diaminononanoate
Step 2 of 2: Biotin synthase, gene bioB (Lferr_0436), UniProt B5ELR8, EC 2.8.1.6
  (4R,5S)-dethiobiotin + (sulfur carrier)-SH + 2 reduced [2Fe-2S]-[ferredoxin] + 2 S-adenosyl-L-methionine = (sulfur carrier)-H + biotin + 2 5'-deoxyadenosine + 2 L-methionine + 2 oxidized [2Fe-2S]-[ferredoxin] [RHEA:22060]
  Cofactors: [4Fe-4S] cluster, [2Fe-2S] cluster
  Function: Catalyzes the conversion of dethiobiotin (DTB) to biotin by the insertion of a sulfur atom into dethiobiotin via a radical-based mechanism.
  Evidence for the pathway: by sequence model

Pathway: biotin biosynthesis (cofactor biosynthesis) in Acidithiobacillus ferrooxidans (strain ATCC 53993 / BNL-5-31) (Leptospirillum ferrooxidans (ATCC 53993)).
